Pathway figure: Emerging role of human cytomegalovirus infection in human carcinogenesis: a review of current evidence and potential therapeutic implications
Paper: The emerging role of human cytomegalovirus infection in human carcinogenesis: a review of current evidence and potential therapeutic implications. Cecilia Söderberg Nauclér, et al. Oncotarget. 2019 Jul 2;10(42):4333-4347. PMC6611507, Figure 4
Candidate Homo sapiens genes, from OCR of the figure and alias matching: MYC, CCL18, NOS2, EGF, CD4

Caption: Cancer predisposing risk factors are known to cause cellular injury, which in turn activates normal inflammatory response. HCMV can be reactivated as the latently infected monocytes differentiate into macrophages during migration as a part of this inflammatory response. The classically activated macrophages (M1) carrying a re-activated virus infection, can then infect other cell types, such as fibroblasts, endothelial and epithelial cells, which are more permissive to lytic HCMV infections. HCMV infected cells promote inflammatory and angiogenic secretome, that paracrinally, by intercellular signaling through secretion of cytokines, such as IL-6, TGFβ, GM-CSF and cmvIL-10, induce haemangiogenesis, lymphangiogenesis, cell proliferation as well as immune evasion/immunosupression. HCMV infection in the epithelial cells is evidenced to cause transformation to tumor cells []. The presence of HCMV infection in the tissue macrophages (M1) or secretion of GM-CSF by the tumor cells can result in activation of M2 macrophage differentiation pathway. Presence of M2 macrophages favor a pro-tumoral microenvironment due to their matrix-remodeling and anti-inflammatory properties [, ]. These immunosuppressive M2 macrophages display a phenotype that is closely related to tumor-associated macrophages (TAMs), of which presence in the tumors is known to play an important prognostic value. In addition, tumors contain a subpopulation of cancer cells, called cancer stem cells or tumor initiating cells (TICs), that have undergone an epithelial-mesenchymal transformation (EMT). The close vicinity of TAMs and cancer cells undergoing EMT at the invasive front of tumors, suggests that these cell types might interact mutually [, ]. The TAM-like macrophage phenotype secretes CCL5 stimulating EMT and migration of the cancer cells, and thereby increases the invasiveness and metastasis of the tumor []. Despite the transformation and tumor forming process involving epithelial cells, TAMs, TICs, endothelial cells and cancer associated fibroblasts (CAFs), the HCMV infection contributes to disarm the NK cells and adaptive immune responses (see ). NK cells activation of the cytotoxic T-cell responses displays a crucial function in the cell-mediated first-line host responses against viral infections and cancer initiation [–]. NK cells are also involved in antibody-dependent cellular cytotoxicity by B cell activation through CD4+ T cells [].
